2,2-(2-chlorophenyl-4'-chlorophenyl)-1,1-dichloroethene
Ictalurus punctatus, Comparative Toxicogenomics Database, MeSH C054919

Interactions in context:
- 2,2-(2-chlorophenyl-4'-chlorophenyl)-1,1-dichloroethene inhibits the reaction [Estradiol binds to ESR1 protein] (PMID 9439733)
